Melanogenesis
Cultured Epidermal Melanocyte Transplantation in Vitiligo: A Review Article. Shaghayegh ZOKAEI, et al. Iran J Public Health. 2019 Mar;48(3):388-399. PMC6570809, F3

Melanogenesis. The pathway for melanin synthesis (Source: Reference )
